Curated chemical-gene interactions, Comparative Toxicogenomics Database
Organism: Mus musculus

Interactions in context:
- the compound inhibits the reaction [Toluene 2,4-Diisocyanate results in increased expression of CXCL2 protein] (PMID 12956900)
- the compound inhibits the reaction [Toluene 2,4-Diisocyanate results in increased expression of IL1B protein] (PMID 12098602)
- the compound inhibits the reaction [Toluene 2,4-Diisocyanate results in increased expression of IL4 protein] (PMID 12956900)
- the compound inhibits the reaction [Toluene 2,4-Diisocyanate results in increased expression of IL6 protein] (PMID 12956900)

Compound: AWD 12-281 (MeSH C470045)
